Equation: NH4(+) + 3 NAD(+) + 2 H2O = nitrite + 3 NADH + 5 H(+)
Left side:
- NH4(+) [ammonium]: CHEBI:28938; formula H4N, charge 1; SMILES [NH4+]
- 3 x NAD(+) [NAD(1−)]: CHEBI:57540; formula C21H26N7O14P2, charge -1; SMILES NC(=O)c1ccc[n+]([C@@H]2O[C@H](COP(=O)([O-])OP(=O)([O-])OC[C@H]3O[C@@H](n4cnc5c(N)ncnc54)[C@H](O)[C@@H]3O)[C@@H](O)[C@H]2O)c1
- 2 x H2O [water]: CHEBI:15377; formula H2O, charge 0; SMILES O
Right side:
- nitrite: CHEBI:16301; formula NO2, charge -1; SMILES O=N[O-]
- 3 x NADH [NADH(2−)]: CHEBI:57945; formula C21H27N7O14P2, charge -2; SMILES NC(=O)C1=CN([C@@H]2O[C@H](COP(=O)([O-])OP(=O)([O-])OC[C@H]3O[C@@H](n4cnc5c(N)ncnc54)[C@H](O)[C@@H]3O)[C@@H](O)[C@H]2O)C=CC1
- 5 x H(+) [hydron]: CHEBI:15378; formula H, charge 1; SMILES [H+]
Reaction SMILES (left to right): [H][N+]([H])([H])[H].NC(=O)C1=CC=C[N+]([C@@H]2O[C@H](COP(=O)([O-])OP(=O)([O-])OC[C@H]3O[C@@H](N4C=NC5=C4N=CN=C5N)[C@H](O)[C@@H]3O)[C@@H](O)[C@H]2O)=C1.NC(=O)C1=CC=C[N+]([C@@H]2O[C@H](COP(=O)([O-])OP(=O)([O-])OC[C@H]3O[C@@H](N4C=NC5=C4N=CN=C5N)[C@H](O)[C@@H]3O)[C@@H](O)[C@H]2O)=C1.NC(=O)C1=CC=C[N+]([C@@H]2O[C@H](COP(=O)([O-])OP(=O)([O-])OC[C@H]3O[C@@H](N4C=NC5=C4N=CN=C5N)[C@H](O)[C@@H]3O)[C@@H](O)[C@H]2O)=C1.[H]O[H].[H]O[H]>>O=N[O-].NC(=O)C1=CN([C@@H]2O[C@H](COP(=O)([O-])OP(=O)([O-])OC[C@H]3O[C@@H](N4C=NC5=C4N=CN=C5N)[C@H](O)[C@@H]3O)[C@@H](O)[C@H]2O)C=CC1.NC(=O)C1=CN([C@@H]2O[C@H](COP(=O)([O-])OP(=O)([O-])OC[C@H]3O[C@@H](N4C=NC5=C4N=CN=C5N)[C@H](O)[C@@H]3O)[C@@H](O)[C@H]2O)C=CC1.NC(=O)C1=CN([C@@H]2O[C@H](COP(=O)([O-])OP(=O)([O-])OC[C@H]3O[C@@H](N4C=NC5=C4N=CN=C5N)[C@H](O)[C@@H]3O)[C@@H](O)[C@H]2O)C=CC1.[H+].[H+].[H+].[H+].[H+]
Status: approved, chemically balanced.

Enzymes curated in Swiss-Prot (11 proteins, 9 organisms):
- Aspergillus nidulans (strain FGSC A4 / ATCC 38163 / CBS 112.46 / NRRL 194 / M139) (Emericella nidulans): niiA (P22944)
- Bacillus subtilis (strain 168): nasD (P42435); nasE (P42436)
- Escherichia coli (strain K12): nirB (P08201); nirD (P0A9I8)
- Escherichia coli O157:H7: nirD (P0A9I9)
- Klebsiella oxytoca: nasB (Q06458)
- Leptosphaeria maculans (Blackleg fungus) (Phoma lingam): NIIA (P43504)
- Neurospora crassa (strain ATCC 24698 / 74-OR23-1A / CBS 708.71 / DSM 1257 / FGSC 987): nit-6 (P38681)
- Salmonella typhi: nirD (P0A230)
- Salmonella typhimurium (strain LT2 / SGSC1412 / ATCC 700720): nirD (P0A229)

Literature: PMID:6457037, PMID:8798648, PMID:8096840

Enzyme classification: EC 1.7.1.15, nitrite reductase (NADH); EC 1.7.1.4, nitrite reductase [NAD(P)H]
Gene Ontology function: GO:0106316 nitrite reductase (NADH) activity
Cross-references: EcoCyc RXN-13854; MetaCyc RXN-13854; MetaCyc RXN0-6377; KEGG R00787
Rhea entry RHEA:24628.
